ATP5I: innate immunity interactions
Curated in InnateDB. Organism: Homo sapiens.

BMI1 physically associates with ATP5I (physical association). coimmunoprecipitation, epithelial cell, prostate gland, PMID 24457600
RNF2 (RING1B) physically associates with ATP5I (physical association). anti bait coimmunoprecipitation, epithelial cell, prostate gland, PMID 24457600